A compound

Properties:
Formula: C21H26N2O3
Exact mass: 354.1943
Mol weight: 354.44

Classification:
Phytochemical compounds > Alkaloids > Alkaloids derived from tryptophan and anthranilic acid > Indole alkaloids

This compound is Yohimbine.
KEGG compound C09256

Comment:
Same as: D08685

Cross-references:
CAS: 146-48-5
PubChem: 11447
ChEBI: 10093
KNApSAcK: C00001789
NIKKAJI: J9.366A
